FANCA
Organism: Homo sapiens
Identifier: O15360
Protein name: Fanconi anemia group A protein

Regulation collected from pathway and interaction resources:
ATR (Serine/threonine-protein kinase ATR) activates FANCA [ACSN, HPRD, PhosphoSite, REACH, RLIMS-P, SIGNOR, SPIKE, Sparser, Wang, iPTMnet, phosphoELM; PMID 11877377, 12535671, 12972610, 14988723, 15136767, 15459660, 15798197, 16697054, 17102137, 17116885, 17296725, 17384638, 17582221, 18550849, 18677104, 18931676, 19282663, 19622404, 19686080, 19772495, 19793801, 19847258, 20832754, 21948210, 22266823, 22615860, 22657828, 23253856, 23444773, 24089143, 24095737, 8020957, 19109555, 19774700, 22057367, 26194820, 27398742]
FANCE (Fanconi anemia group E protein) activates FANCA [HINT, HPRD, Lit-BM-17, MPPI, SPIKE, Wang; PMID 11157805, 12093742, 12239156, 12724401, 12973351, 15082718, 15262960, 16116434, 17396147, 18550849, 22343915, 22705371, 24451376, 17145710]
CHEK1 (Serine/threonine-protein kinase Chk1) activates FANCA [ACSN, Wang; PMID 15459660, 15798197, 17102137, 17116885, 17296725, 17384638, 17582221, 18677104, 18931676, 19686080, 19793801]
FAAP100 (Fanconi anemia core complex-associated protein 100) activates FANCA [HINT, IntAct, SPIKE, Wang; PMID 17396147, 33686268, 35271311, 21331524]
FANCB (Fanconi anemia group B protein) activates FANCA [HINT, Wang; PMID 17289582, 17396147, 33686268, 35271311]
HSP90AA1 (Heat shock protein HSP 90-alpha) activates FANCA [ACSN, BioGRID; PMID 17327415, 22869732, 30844655]
HSP90AB1 (Heat shock protein HSP 90-beta) activates FANCA [ACSN, BioGRID; PMID 17327415, 22869732, 28215707]
AKT1 (RAC-alpha serine/threonine-protein kinase) acts on FANCA [HINT, HPRD, Lit-BM-17, PhosphoPoint, PhosphoSite, SIGNOR, iPTMnet, phosphoELM; PMID 11855836, 14499622]
ATM (Serine-protein kinase ATM) activates FANCA [SIGNOR, SPIKE, iPTMnet; PMID 19109555, 17525332]
AURKA (Aurora kinase A) activates FANCA [PhosphoSite, SIGNOR, Sparser; PMID 27398318]
EP400 (E1A-binding protein p400) activates FANCA [SPIKE; PMID 20548951]
FAAP24 (Fanconi anemia core complex-associated protein 24) activates FANCA [SPIKE, Wang; PMID 21331524]
FANCD2 (Fanconi anemia group D2 protein) activates FANCA [HINT, Wang; PMID 33686268]
FANCI (Fanconi anemia group I protein) activates FANCA [HINT, Wang; PMID 33686268]
IKBKB (Inhibitor of nuclear factor kappa-B kinase subunit beta) acts on FANCA [HPRD, InnateDB, Lit-BM-17, PhosphoPoint; PMID 12210728]
NEK2 (Serine/threonine-protein kinase Nek2) acts on FANCA [PhosphoSite, RLIMS-P, Sparser, iPTMnet; PMID 23806870]
PRKAA1 (5'-AMP-activated protein kinase catalytic subunit alpha-1) activates FANCA [PhosphoSite, SIGNOR, iPTMnet; PMID 27449087]
Signalling regulators without a cited paper, each acts on FANCA: PDK1 [HPRD, PhosphoSite, phosphoELM]
E2F1 (Transcription factor E2F1) induces transcription of FANCA [ARACNe-GTEx, ENCODE-proximal, TRRUST, DoRothEA confidence A; PMID 18438432]
hsa-miR-503 targets the mRNA of FANCA [ncRDeathDB; PMID 24486548]
hsa-miR-503-3p targets the mRNA of FANCA [ncRDeathDB; PMID 24486548]
Small molecules without a cited paper, each acts on FANCA: 23725625 [CancerDrugsDB]
Phosphorylation at Ser165 by AURKA [PhosphoSite, SIGNOR, Sparser; PMID 27398318]
Phosphorylation at Ser347 by PRKAA1 [PhosphoSite, SIGNOR; PMID 27449087]
Phosphorylation at Thr351 by NEK2 [PhosphoSite, RLIMS-P, Sparser; PMID 23806870]
Phosphorylation at Ser1149 by AKT1 [HPRD, KEA, PhosphoSite, SIGNOR, phosphoELM; PMID 11855836]; PDK1 [HPRD, PhosphoSite, phosphoELM]
Phosphorylation at Ser1449 by ATR [HPRD, PhosphoSite, REACH, RLIMS-P, SIGNOR, Sparser, phosphoELM; PMID 19109555, 19774700, 22057367, 26194820, 27398742]; ATM [SIGNOR; PMID 19109555]
Binding partners, no direction known: ACTL6A+ACTL6B+ARID1A+ARID1B+ARID2+PBRM1+SMARCA2+SMARCA4+SMARCB1+SMARCC1+SMARCC2+SMARCD1+SMARCD2+SMARCD3+SMARCE1 [SPIKE; PMID 11726552]; BRCA1 [HINT, HPRD, IntAct, Lit-BM-17, SPIKE; PMID 12354784, 21240188, 16713569]; CHUK [HINT, InnateDB, Lit-BM-17; PMID 12210728, 14499622]; CRK [DOMINO, SPIKE; PMID 17474147]; FAAP20 [BioGRID, DIP, HINT; PMID 29621589, 22266823, 25751062, 33961781]; FANCA [BioGRID, HINT, HPRD, Lit-BM-17; PMID 30057198, 9742112, 10652215, 11157805, 12649160, 15138265, 33686268, 12973351, 22705371]; FANCC [BioGRID, Cui2007, HINT, HPRD, IntAct, Lit-BM-17, SPIKE, Wang; PMID 10210316, 20864535, 9789045, 10373536, 10627486, 33961781, 9742112, 10551855, 10961856, 11063725, 11167740, 11297559, 11750104, 12210728, 12239156, 12444097, 12692539, 12724401, 12973351, 15082718, 15299030, 16116422, 16720839, 17396147, 17671210, 18550849, 22343915, 22705371, 16189514]; FANCF [HINT, HPRD, Lit-BM-17, SPIKE, Wang; PMID 11063725, 12649160, 15262960, 27986371, 11750104, 12444097, 12724401, 12973351, 15082718, 16116422, 16720839, 17082180, 17396147, 18550849, 20064461, 20347428, 21109493, 22343915, 22705371, 17145710]; FANCG [BioGRID, Cui2007, HINT, HPRD, IntAct, Lit-BM-17, MPPI, SPIKE, Wang; PMID 11050007, 11161829, 11181053, 11739169, 14697762, 15192709, 19109555, 10373536, 10468606, 10567393, 10627486, 10652215, 10961856, 11063725, 11157805, 12649160, 15138265, 16621732, 17289582, 17396147, 33686268, 33961781, 37398436, 16189514, 32814053, 11167740, 11297559, 11438206, 12210728, 12239156, 12444097, 12692539, 12724401, 12973351, 15082718, 15299017, 15367677, 16720839, 17671210, 18212739, 18550849, 20347428, 20347429, 20450923, 21975120, 22343915, 22705371, 24910428, 25132264]; FANCL [HINT, Wang; PMID 17289582, 17396147]; FYN [DOMINO, SPIKE; PMID 17474147]; GRB2 [DOMINO, SPIKE; PMID 17474147]; HES1 [HPRD, Lit-BM-17, Wang; PMID 18550849]; NCK1 [DOMINO, SPIKE; PMID 17474147]; PIK3R1 [DOMINO, SPIKE; PMID 17474147]; PLCG1 [DOMINO, InnateDB, SPIKE; PMID 17474147]; SMARCA4 [HINT, HPRD, IntAct, Lit-BM-17, SPIKE; PMID 11726552, 14499622, 35512704]; SNX5 [HPRD, Lit-BM-17, SPIKE; PMID 10600472, 16189514]; SPTAN1 [HPRD, SPIKE; PMID 10551855, 20658648]; SRC [DOMINO, SPIKE; PMID 17474147]

Intercellular roles and location: intracellular, transmembrane